Pathway figure: Integrins act as “double agents” during Helicobacter pylori infection in the stomach, serving to potentiate bacterial pathogenicity while also aiding in the immune response
Paper: Beyond the Matrix: The Many Non-ECM Ligands for Integrins. Bryce LaFoya, et al. Int J Mol Sci. 2018 Feb;19(2):449. PMC5855671, F2
Candidate Homo sapiens genes, from OCR of the figure and alias matching: ASB1, AVP, ILK, EGFR, 100187907

Caption: Integrins act as “double agents” during Helicobacter pylori infection in the stomach, serving to potentiate bacterial pathogenicity while also aiding in the immune response. H. pylori bacteria in the gastric lumen bind integrins on gastric epithelial cells in order to inject the virulence factor CagA. As shown in the magnified view of this process, docking of α5β1 integrin is achieved through integrin affinity for the RGD motif of the CagL protein component of the type IV secretion system (T4SS). Integrin α5β1-mediated stabilization of the T4SS facilitates the translocation of CagA while activating intracellular kinases. Once in the cytosol, CagA is phosphorylated by Src family kinases (SFKs) and Abelson (ABL) kinases, which potentiates its virulence. Phospho-CagA activates Src homology 2 domain-containing phosphatase-2 (SHP-2) and mitogen-activated protein kinase (MAPK) signaling, triggering cytoskeletal remodeling. CagA disrupts cell-cell junctions, activates the nuclear factor-κB (NF-κB) pathway, and stimulates cytokine production. Alternatively, CagL docking with αVβ5 integrin on gastric G cells activates integrin-linked kinase (ILK), which stimulates epidermal growth factor receptor (EGFR) and MAPK activation, inducing gastrin production. These mechanisms increase the permeability of the gastric epithelium, which aids H. pylori dissemination into the underlying lamina propria. This stimulates an inflammatory response causing the release of the antimicrobial peptide LL-37 from gastric epithelial cells and recruitment of immune cells from the blood stream. As shown in the magnified view of the recruitment process, leukocytes first stick to inflamed endothelium through selectin binding, which facilitates integrin-mediated tight adhesion. This leads to leukocyte extravasation into the lamina propria, where neutrophils and macrophages phagocytize bacteria. Phagocytosis is mediated through integrin recognition of the opsonization factors LL-37 and complement. Neutrophil extracellular traps (NETs) are stimulated through integrin interaction with pathogens.
